Organism: Homo sapiens

Complexes listed under this subunit:
1. [this subunit] homodimer complex: [this subunit] [CORUM; PMID 7527811]
2. IL23: [this subunit] x2, IL23A x2 [CellChatDB, CellPhoneDB, Cellinker, Compleat, ComplexPortal, Guide2Pharma, ICELLNET, PDB, SPIKE; PMID 19088061, 11114383, 16482511, 18680750, 12417590, 14755292, 25516297, 12023369; PDB:8cr8, PDB:3d87, PDB:5njd, PDB:5mj3, PDB:3duh, PDB:4grw, PDB:3qwr, PDB:8uui]

Subunit: IL12B